Organism: Paguma larvata
EC: 3.4.17.23, 3.4.17.-
Specific function: Essential counter-regulatory carboxypeptidase of the renin-angiotensin hormone system that is a critical regulator of blood volume, systemic vascular resistance, and thus cardiovascular homeostasis. Converts angiotensin I to angiotensin 1-9, a nine-amino acid peptide with anti-hypertrophic effects in cardiomyocytes, and angiotensin II to angiotensin 1-7, which then acts as a beneficial vasodilator and anti-proliferation agent, counterbalancing the actions of the vasoconstrictor angiotensin II. Also removes the C-terminal residue from three other vasoactive peptides, neurotensin, kinetensin, and des-Arg bradykinin, but is not active on bradykinin. Also cleaves other biological peptides, such as apelins, casomorphins and dynorphin A. Plays an important role in amino acid transport by acting as binding partner of amino acid transporter SLC6A19 in intestine, regulating trafficking, expression on the cell surface, and its catalytic activity.(Microbial infection) Acts as a receptor for human coronavirus SARS.
Domains: Peptidase_M2 (PF01401), Collectrin (PF16959)

Associated metabolites
Dynorphin; Neurotensin

Gene Ontology
Cellular component: cytoplasm; apical plasma membrane; plasma membrane; cell surface; cilium; extracellular region; integral to membrane
Molecular function: peptidyl-dipeptidase activity; metallopeptidase activity; metal ion binding; carboxypeptidase activity; viral receptor activity

References
PMID 15791205, PMID 22291007

Protein: Angiotensin-converting enzyme 2 (gene ACE2, UniProt Q56NL1, HMDBP13365); also called ACE-related carboxypeptidase